Busulfan
Rattus norvegicus, Comparative Toxicogenomics Database, MeSH D002066

Busulfan results in decreased expression of mRNA:
- Bmp4, Fgf8 (PMID 15786497)

Busulfan results in decreased activity of protein:
- Txnrd1 (PMID 16085187)

Effects on cell and tissue processes:
- Busulfan results in increased cell death, in Embryonic Structures, Mesoderm (PMID 15786497)
- Busulfan results in decreased cell population proliferation, in Embryonic Structures, Mesoderm (PMID 15786497)
- Busulfan results in decreased spermatogenesis, in Testis (PMID 16903937)
